cyclo-Arg-Trp biosynthetic gene cluster (FunBGCs FBGC00659)

Organism: Aspergillus nomius
Core enzymes: RCDPS

Genes, in cluster order
- anoA (535 aa, +): arginine-containing cyclodipeptide synthase AnoA

References: PMID 36702957, doi:10.1038/s41589-022-01246-6